hsa-miR-329-3p
Homo sapiens, miRTarBase

Content: experimentally tested microRNA to target interactions; genes are those of the organism named

Repressed targets with strong evidence (13):
- BCAR1 (BCAR1 scaffold protein, Cas family member): GFP reporter assay, qRT-PCR, Western blot; PMID 26337669
- BRD4 (bromodomain containing 4): Luciferase reporter assay, qRT-PCR, Western blot (site aauagugccguggaggugugug, aauagugccgugguccacacag); PMID 26456956
- E2F1 (E2F transcription factor 1): Luciferase reporter assay (site GAAGGAGUCUGUGUGGUGUGUA, GAAGGAGUCUGUGUGGUACACA); PMID 23866847
- GFOD3P (Gfo/Idh/MocA-like oxidoreductase domain containing 3, pseudogene): Luciferase reporter assay, Western blotting, Immunoprecipitaion (IP), Immunohistochemistry (IHC), qRT-PCR; PMID 31663517
- GRB2 (growth factor receptor bound protein 2): Luciferase reporter assay (site gcugaacuaaguuuuguguguau, gcugaacuaaguuuucucucuau); PMID 26885689
- KDM1A (lysine demethylase 1A): Luciferase reporter assay, qRT-PCR, Western blot; PMID 24316513
- LDHA (lactate dehydrogenase A): Luciferase reporter assay, Western blotting, qRT-PCR; PMID 33058436
- MAPK1 (mitogen-activated protein kinase 1): Luciferase reporter assay, qRT-PCR (site CAGUGCACAGUGUGUGGUGUGUG, CAGUGCACAGUGUGUCCACACAG); PMID 28393232
- MCAM (melanoma cell adhesion molecule): ChIP-seq, Immunohistochemistry, Luciferase reporter assay, qRT-PCR, Western blot (site UGGCUAGAGCUUCGGGUGUGUG, UGUGUGUGUCUGUCUGUGUGUA); PMID 23878390
- NEK2 (NIMA related kinase 2): Luciferase reporter assay, qRT-PCR, Western blotting (site UGGGCUUUUAAUCCUGUGUGUG); PMID 32190004
- SMAD2 (SMAD family member 2): HITS-CLIP, luciferasereporterassay, westernblotting, qrt-pcr; PMID 31663517
- TIAM1 (TIAM Rac1 associated GEF 1): Luciferase reporter assay, qRT-PCR, Western blot (site UGCCCCGUAGAGAAUGUGUGUA, UGCCCCGUAGAGAAUCACACAA); PMID 25654811
- TLR4 (toll like receptor 4): Luciferase reporter assay, Western blotting, qRT-PCR, Flow cytometry (site GAUUGAACAUCCCUGGGUGUGUU); PMID 33262815

Weak evidence from HITS-CLIP, PMID 19536157 (12):
GRIN2A NUP205 PPARGC1A RAD54L2 RAPH1 RBM41 SLC25A26 SORBS3 SPCS2 SYNRG TMED9 UBE2H

Weak evidence from HITS-CLIP, PMID 21572407 (21):
- ADAMTS9 (ADAM metallopeptidase with thrombospondin type 1 motif 9)
- B4GALT6 (beta-1,4-galactosyltransferase 6)
- C18orf32 (chromosome 18 open reading frame 32)
- CALHM5 (calcium homeostasis modulator family member 5)
- CCN4 (cellular communication network factor 4)
- CHAF1B (chromatin assembly factor 1 subunit B)
- FAM47E-STBD1 (FAM47E-STBD1 readthrough)
- FHIP2A (FHF complex subunit HOOK interacting protein 2A)
- GREB1L (GREB1 like retinoic acid receptor coactivator)
- MTF1 (metal regulatory transcription factor 1)
- NBPF10 (NBPF member 10)
- NR2C2 (nuclear receptor subfamily 2 group C member 2)
- PAPPA (pappalysin 1)
- SIK3 (SIK family kinase 3)
- SNRK (SNF related kinase)
- SRGAP2 (SLIT-ROBO Rho GTPase activating protein 2)
- STAM (signal transducing adaptor molecule)
- STYX (serine/threonine/tyrosine interacting protein)
- WDTC1 (WD and tetratricopeptide repeats 1)
- ZBED3 (zinc finger BED-type containing 3)
- ZNF264 (zinc finger protein 264)

Weak evidence from HITS-CLIP, PMID 22927820 (1):
GPR21

Weak evidence from HITS-CLIP, PMID 23313552 (17):
- CRLS1 (cardiolipin synthase 1)
- MGAT5 (alpha-1,6-mannosylglycoprotein 6-beta-N-acetylglucosaminyltransferase)
- PEAK1 (pseudopodium enriched atypical kinase 1)
- ATP1B3 (ATPase Na+/K+ transporting subunit beta 3)
- WRN (WRN RecQ like helicase)
- HACD2 (3-hydroxyacyl-CoA dehydratase 2)
- MC2R (melanocortin 2 receptor)
- ZBTB46 (zinc finger and BTB domain containing 46)
- COBLL1 (cordon-bleu WH2 repeat protein like 1)
- MYLK3 (myosin light chain kinase 3)
- RNMT (RNA guanine-7 methyltransferase)
- ALDH1A3 (aldehyde dehydrogenase 1 family member A3)
- KHDC4 (KH domain containing 4, pre-mRNA splicing factor)
- ARHGEF12 (Rho guanine nucleotide exchange factor 12)
- F2RL1 (F2R like trypsin receptor 1)
- WASL (WASP like actin nucleation promoting factor)
- PAK6 (p21 (RAC1) activated kinase 6)

Weak evidence from HITS-CLIP, PMID 23824327 (282):
SYT17 PDK3 ITPKB C1orf116 NCOA3 DUSP18 ASCC1 SP1 SCN8A TSPAN1 FOXL1 ADRB3 TAS2R30 SPATA13 CACNG8 WSCD2 KCNA4 SOX9 AKAIN1 SPOPL TNFRSF21 DNAJC19 PRSS23 CEP162 NPBWR1
CRB2 PLEKHG7 CLSTN3 SLCO1B3 IFTAP B4GALT5 ZNF280B KCNJ12 ZNF431 CSMD2 GALNT17 ATP9A JPH2 ILRUN CACUL1 TMEM79 BNC2 ABLIM1 CACFD1 EGR3 LPAR3 ZNF428 WDR3 EPG5 CBX2
CPE C1orf216 DDHD1 ADAM9 PAG1 GSTM5 GABARAPL3 KIRREL1 WNK3 SLC1A4 NACC1 AKAP11 LSM14A SOD2 TMOD2 GNAI1 AGO2 NR2F2 ATXN3 METTL16 PCNX1 CCDC91 GPRIN3 FBXO45 NDUFS2
MLXIP SCN4A FBXL18 LINC02898 RNF121 RAPGEF1 ELOF1 AAK1 HIF1AN GNA14 NMRK1 CRLF1 CD99 MCU JAKMIP3 TNPO3 KCNK5 FOXP4 SLC35B4 C6 SS18 MED24 KIF13A MTPN TANK
ATG10 ATP2A2 GRIK3 HSPA4 BEX4 B3GALT5 SLC22A4 NUDT16 HIC2 SMCHD1 TOB2 MTX3 MOB3C SRCAP ENTHD1 DRC5 GPX6 GASK1A ELK1 NDRG4 ARL6IP6 ATP1A3 PHF8 LMX1A ICAM1
MICA PAX3 SPRING1 KALRN CPSF6 CHST15 TSPAN14 BMP10 KRTAP4-9 DOK6 PRMT8 TMEM78 MOSMO ABCC6 TNFRSF13C CFAP251 TCF20 MATN1 C10orf67 FZD2 DAAM2 MIOX ABCA12 FGFBP3 C2orf72
EML4 GID4 CSRNP3 TWIST1 HEMGN BSN STOML1 GALNT10 AGO3 HLF ARNT CDK6 MED13 RIMS3 ZNF670 SLC7A11 GDNF BPNT2 DENND2C SLC44A1 DDB1 TLCD3A LILRB1 CHRFAM7A ZNF610
GLCCI1 ACAP2 NUDT3 ITPKC PPM1A SEMA4C ATP6V1G3 SLC36A1 CLEC4D PELI2 TUBD1 EHD3 ZXDA ASS1 LYRM7 LFNG USH1G PTCH1 GCK PARD3B GEMIN6 CCDC160 LRP8 ZDHHC21 PLEKHA8
PTPN3 IGF1R NACC2 PHEX SMNDC1 MARCHF5 CA8 MDN1 CTTNBP2NL CXCL12 SLBP NF2 NOS1AP PRRG3 YAE1 KYNU TNFSF4 SLITRK4 ZFP1 BAMBI PLCXD1 MEF2D PCDH7 TMPPE SYTL4
RABGAP1 TCF15 MYO1H SLC23A3 GPC4 CBX3 DCP2 TRA2B TIGIT PNMA8B CEP135 KLHL3 ZNF548 CCDC174 ATXN7L3B CBX8 FASLG GRIPAP1 ARL4C ETS1 UNC5B HS6ST3 QSOX2 MVB12B ERGIC1
ATXN1 CISD2 PPARGC1B ADAMTS4 LANCL3 NAT16 MACC1 GPR78 ZKSCAN4 H2AC18 NPTXR RDX CBY3 MAPK6 PLEKHA2 STK36 ZDHHC17 CSNK1D ADCYAP1R1 PHKA1 FHOD1 FOXI2 RAP2B IKBKG USF3
SLC5A7 CHEK1 TBCK RABL3 NUFIP2 TIPRL IL1RAPL1

Weak evidence from HITS-CLIP, PMID 24906430 (49):
ABCF3 ANKLE1 ASAH2 ASAH2B BHLHE40 CAVIN4 CD2AP CFAP418 CLEC14A COPS7B DNAL1 EHD2 EVI2A FAM216B FGF9 FIG4 FOXK1 HMGCR HYCC2 INKA2 ITGBL1 KCNB1 KIF5C LNPEP MCTS1
MED28 MOBP MRRF MUC15 NECAB1 NFAT5 NOTCH2NLA NSUN3 PPIC PRKX REEP3 SERBP1 SGIP1 SMIM15 SYT2 TBX4 TMEM178B UGT8 VAPB WDR37 WNT7A WNT9A ZBTB42 ZMAT4

Weak evidence from HITS-CLIP, PMID 27418678 (4):
EAF1, ETFDH, FOXL2NB, SFN

Weak evidence from PAR-CLIP, HITS-CLIP, PMID 21572407 (21):
- ARF3 (ARF GTPase 3)
- ASH1L (ASH1 like histone lysine methyltransferase)
- BLOC1S4 (biogenesis of lysosomal organelles complex 1 subunit 4)
- CLEC12A (C-type lectin domain family 12 member A)
- CYLD (CYLD lysine 63 deubiquitinase)
- KIAA0232 (KIAA0232)
- LILRB2 (leukocyte immunoglobulin like receptor B2)
- MYADM (myeloid associated differentiation marker)
- NDUFS1 (NADH:ubiquinone oxidoreductase core subunit S1)
- NUP37 (nucleoporin 37)
- PALS2 (protein associated with LIN7 2, MAGUK p55 family member)
- RHCG (Rh family C glycoprotein)
- SLC12A2 (solute carrier family 12 member 2)
- SV2B (synaptic vesicle glycoprotein 2B)
- TAOK1 (TAO kinase 1)
- TIMM10 (translocase of inner mitochondrial membrane 10)
- UGT2B4 (UDP glucuronosyltransferase family 2 member B4)
- VAC14 (VAC14 component of PIKFYVE complex)
- VEGFA (vascular endothelial growth factor A)
- ZNF551 (zinc finger protein 551)
- ZNF562 (zinc finger protein 562)

Weak evidence from PAR-CLIP, PMID 20371350 (6):
- PEDS1-UBE2V1 (PEDS1-UBE2V1 readthrough)
- PTP4A2 (protein tyrosine phosphatase 4A2)
- RAB1A (RAB1A, member RAS oncogene family)
- UBE2V1 (ubiquitin conjugating enzyme E2 V1)
- KCNC4 (potassium voltage-gated channel subfamily C member 4)
- PEDS1 (plasmanylethanolamine desaturase 1)

Weak evidence from PAR-CLIP, PMID 21572407 (28):
ABHD18 KLHL42 AMMECR1 FKBP14 DMXL1 TFCP2 RASSF6 OCLN DONSON TNRC6B SOCS7 KCNJ3 PLEKHA3 POT1 LAMTOR3 CD19 IRS1 UBTF TRAF5 REXO2 NLRP8 OPN5 SLC6A6 ZC3H12C STRBP
MESD FASTKD4 DNTTIP2

Weak evidence from PAR-CLIP, PMID 22012620 (13):
- WAPL (WAPL cohesin release factor)
- LRRC38 (leucine rich repeat containing 38)
- CCN2 (cellular communication network factor 2)
- HAT1 (histone acetyltransferase 1)
- SIGLEC10 (sialic acid binding Ig like lectin 10)
- CCDC169 (coiled-coil domain containing 169)
- TATDN2 (TatD DNase domain containing 2)
- IGBP1 (immunoglobulin binding protein 1)
- IL5RA (interleukin 5 receptor subunit alpha)
- VANGL1 (VANGL planar cell polarity protein 1)
- DYRK2 (dual specificity tyrosine phosphorylation regulated kinase 2)
- ARHGAP27 (Rho GTPase activating protein 27)
- ESYT2 (extended synaptotagmin 2)

Weak evidence from PAR-CLIP, PMID 22100165 (2):
ZNF496, VAPA

Weak evidence from PAR-CLIP, PMID 23446348 (55):
- TBPL1 (TATA-box binding protein like 1)
- CASD1 (CAS1 domain sialic acid O acetyltransferase 1)
- BACH1 (BTB domain and CNC homolog 1)
- ZBTB20 (zinc finger and BTB domain containing 20)
- AJAP1 (adherens junctions associated protein 1)
- ZMYM2 (zinc finger MYM-type containing 2)
- PIAS1 (protein inhibitor of activated STAT 1)
- PHAX (phosphorylated adaptor for RNA export)
- ZC3H6 (zinc finger CCCH-type containing 6)
- LONRF3 (LON peptidase N-terminal domain and ring finger 3)
- ZDHHC5 (zDHHC palmitoyltransferase 5)
- BRI3BP (BRI3 binding protein)
- SRSF4 (serine and arginine rich splicing factor 4)
- EIF5 (eukaryotic translation initiation factor 5)
- KCNK1 (potassium two pore domain channel subfamily K member 1)
- PLAG1 (PLAG1 zinc finger)
- HHIP (hedgehog interacting protein)
- CD180 (CD180 molecule)
- KPNA4 (karyopherin subunit alpha 4)
- ANKRD44 (ankyrin repeat domain 44)
- CCT4 (chaperonin containing TCP1 subunit 4)
- MON1B (MON1 vesicular trafficking associated B)
- SLC35E3 (solute carrier family 35 member E3)
- TECRL (trans-2,3-enoyl-CoA reductase like)
- SCIN (scinderin)
- STARD8 (StAR related lipid transfer domain containing 8)
- INTU (inturned planar cell polarity protein)
- FBXO9 (F-box protein 9)
- WDR17 (WD repeat domain 17)
- LRRC63 (leucine rich repeat containing 63)
- DBT (dihydrolipoamide branched chain transacylase E2)
- PELP1 (proline, glutamate and leucine rich protein 1)
- KCTD11 (potassium channel tetramerization domain containing 11)
- CRK (CRK proto-oncogene, adaptor protein)
- TSPAN2 (tetraspanin 2)
- USP51 (ubiquitin specific peptidase 51)
- BRMS1L (BRMS1 like transcriptional repressor)
- HMGB2 (high mobility group box 2)
- NEXMIF (neurite extension and migration factor)
- CFL2 (cofilin 2)
- CLIC4 (CLIC family member 4)
- SMG1 (SMG1 nonsense mediated mRNA decay associated PI3K related kinase)
- IL6ST (interleukin 6 cytokine family signal transducer)
- ZNF780A (zinc finger protein 780A)
- RHOQ (ras homolog family member Q)
- WDR72 (WD repeat domain 72)
- AGPS (alkylglycerone phosphate synthase)
- PIK3CG (phosphatidylinositol-4,5-bisphosphate 3-kinase catalytic subunit gamma)
- VENTX (VENT homeobox)
- PLRG1 (pleiotropic regulator 1)
- KLHL23 (kelch like family member 23)
- UCHL3 (ubiquitin C-terminal hydrolase L3)
- PIK3R1 (phosphoinositide-3-kinase regulatory subunit 1)
- AFF1 (ALF transcription elongation factor 1)
- PDCD10 (programmed cell death 10)

Weak evidence from PAR-CLIP, PMID 23592263 (8):
- FAM177A1 (family with sequence similarity 177 member A1)
- GIGYF1 (GRB10 interacting GYF protein 1)
- NR3C1 (nuclear receptor subfamily 3 group C member 1)
- PNRC1 (proline rich nuclear receptor coactivator 1)
- REST (RE1 silencing transcription factor)
- SERINC1 (serine incorporator 1)
- TMBIM6 (transmembrane BAX inhibitor motif containing 6)
- UBN2 (ubinuclein 2)

Weak evidence from PAR-CLIP, PMID 23708386 (1):
CLTB

Weak evidence from PAR-CLIP, PMID 24398324 (1):
- PPTC7 (protein phosphatase targeting COQ7)

Weak evidence from PAR-CLIP, PMID 26701625 (5):
G3BP1, MARK2, SBF1, SF1, TXNRD3

Weak evidence from PAR-CLIP, PMID 27292025 (3):
EMC10, MIEF2, TRMT112
